Root structure development

Organism: Oryza sativa
Source: Plant Reactome R-OSA-9640032; GO: root development (GO:0048364)

Parent pathway: Vegetative structure development
Child pathways:
- Development of root hair
- Primary root development
- Crown root development
- Lateral root development
- Root elongation

Genes (sub-pathways included) (107): ARF1, ARF11, ARF12, ARF13, ARF14, ARF15, ARF16, ARF17, ARF18, ARF19, ARF2, ARF22, ARF23, ARF24, ARF3, ARF4, ARF7, ARF9, B3XYC4, CINV1, CRL1, CSLD1, EL5.1, EXPA17, FH1, FSM, GATB, GLU3, GNA1, IAA11, IAA13, IAA6, LOC107275668, LOC107275894, LOC107275987, LOC107276154, LOC4327533, LOC4332923, LOC4340580, LOC4341736, LOC4342187, LOC4344049, LOC4349716, LOC4351432, LOC_Os01g13520, LOC_Os03g10770, LOC_Os11g41640, MPK1, MPK5, OJ1047_C01.22, OST48, Os01g0111500, Os01g0252900, Os01g0797600, Os01g0802700, Os01g0825000, Os01g0856500, Os01g0898300, Os01g0921200, Os02g0121300, Os02g0710300, Os02g0743400, Os02g0787300, Os03T0368300, Os05g0150500, Os06g0181700, Os06g0191300, Os06g0232300, Os06g0496400, Os07T0104500, Os07T0638600, Os07g0497100, Os08g0154600, Os10g0122600, Os11g0137000, Os12g0589000, OsASL1, OsCLE402, PIN1A, PIN1D, PIN1a, PIN1b, PIN1c, PIN1d, PIN2, PP2C53, Q0D3I7, Q0D8V3, Q0IY07, Q2HWG4, Q2RB59, Q69VE0, Q6EUS5, Q6H4V4, Q6YVX7, Q8H2X8, Q8W0F1, RBOHE, RSL4, RSL6, RSL7, RSL9, SAPK10, SMOS1, WOX3, XXT1, miR390